iCstr1197FB23 (BioModels MODEL2304270003): Galactose metabolism
Organism: Corynebacterium striatum
5 reactions and 5 genes.

1. Galactokinase, EC 2.7.1.6
   ATP + D-Galactose <=> ADP + Alpha-D-Galactose 1-phosphate + H+  (default)
   Genes: I6J27_13125
   Rhea 13553, 13554; KEGG R01092; MetaNetX MNXR99985

2. Galactose 1 phosphate uridylyltransferase, EC 2.7.7.10, 2.7.7.64
   Alpha-D-Galactose 1-phosphate + H+ + UTP <=> Diphosphate + UDPgalactose  (default)
   Genes: I6J27_07975 or I6J27_13130
   Rhea 14209, 14210; KEGG R00502; MetaNetX MNXR100014

3. UDPglucose 4-epimerase, EC 5.1.3.2
   UDPglucose <=> UDPgalactose  (default)
   Genes: I6J27_08360
   Rhea 22168, 22169; KEGG R00291; MetaNetX MNXR143428

4. UDPglucose--hexose-1-phosphate uridylyltransferase, EC 2.7.7.12
   Alpha-D-Galactose 1-phosphate + UDPglucose <=> D-Glucose 1-phosphate + UDPgalactose  (default)
   Genes: I6J27_13130
   Rhea 13989, 13990; KEGG R00955; MetaNetX MNXR143436

5. UTP-glucose-1-phosphate uridylyltransferase (irreversible), EC 2.7.7.64, 2.7.7.9
   D-Glucose 1-phosphate + H+ + UTP => Diphosphate + UDPglucose  (default)
   Genes: I6J27_11830
   Rhea 19889, 19890; KEGG R00289; MetaNetX MNXR143121